Organism: Homo sapiens
EC: 3.6.4.13
Specific function: Probable ATP-binding RNA helicase.

Associated metabolites:
Adenosine triphosphate; Water; ADP; Phosphate

Gene Ontology:
Molecular function: ATP-dependent helicase activity; nucleic acid binding; zinc ion binding; ATP binding; metal ion binding

Protein: Putative ATP-dependent RNA helicase DHX57 (gene DHX57, UniProt Q6P158, HMDBP11704, locus 2p22.1); also called DEAH box protein 57